Pathway figure: Microenvironment-related gene TNFSF13B predicts poor prognosis in kidney renal clear cell carcinoma
Paper: Microenvironment-related gene TNFSF13B predicts poor prognosis in kidney renal clear cell carcinoma. Mingzhe Jiang, et al. PeerJ. 2020;8:e9453. PMC7333652, F8
Possible Homo sapiens genes, matched automatically to the figure's text: TNFSF13B, TGFB3, EPN1, LSM6, MIF, UCK2, APRT, SRC, BHMT, GNMT

Caption: (A) A broken line above represents an enrichment pathway, and the straight line below represents every gene in the pathway and (B) network diagram of drugs and acting genes.
